cytokinins 7-N-glucoside biosynthesis

Source: MetaCyc pathway diagram

Identifier: PWY-2881

Processes:
1. N6-dimethylallyladenine + UDP-α-D-glucose => H+ + isopentenyladenine-7-N-glucoside + UDP
   catalysed by: trans-zeatin-O-glucoside UDP glycosyltransferase [multifunctional]; cytokinin UDP glycosyltransferase
2. UDP-α-D-glucose + dihydrozeatin => UDP + dihydrozeatin-7-N-glucose + H+
   catalysed by: cytokinin UDP glycosyltransferase; trans-zeatin-O-glucoside UDP glycosyltransferase [multifunctional]
3. trans-zeatin + UDP-α-D-glucose => trans-zeatin-7-N-glucoside + UDP + H+
   catalysed by: cytokinin UDP glycosyltransferase (inhibited by 3-isobutyl-1-methylxanthine, olomoucine); trans-zeatin-O-glucoside UDP glycosyltransferase [multifunctional] (needs or is activated by 3-isobutyl-1-methylxanthine, olomoucine)
4. UDP-α-D-glucose + trans-zeatin-O-glucoside => UDP + trans-zeatin-O-glucoside-7-N-glucoside + H+
   catalysed by: trans-zeatin-O-glucoside UDP glycosyltransferase [multifunctional]; cytokinin UDP glycosyltransferase
5. UDP-α-D-glucose + benzyladenine => UDP + H+ + benzyladenine-7-N-glucoside
   catalysed by: cytokinin UDP glycosyltransferase; trans-zeatin-O-glucoside UDP glycosyltransferase [multifunctional]
6. cis-zeatin + UDP-α-D-glucose => UDP + H+ + cis-zeatin-7-N-glucoside
   catalysed by: trans-zeatin-O-glucoside UDP glycosyltransferase [multifunctional]; cytokinin UDP glycosyltransferase
7. kinetin + UDP-α-D-glucose => H+ + kinetin-7-N-glucoside + UDP
   catalysed by: cytokinin UDP glycosyltransferase; trans-zeatin-O-glucoside UDP glycosyltransferase [multifunctional]
